Reaction: CO2 (MNXM13) + a 3-oxoacyl-[acyl-carrier protein] (MNXM7099) + ACP (MNXM740696) = Acyl-[acyl-carrier protein] (MNXM729096) + Malonyl-acyl-carrierprotein- (MNXM731940) + Saturated-Fatty-Acyl-ACPs (MNXM739118)
Not balanced or not checked.
Compounds:
- CO2 (MNXM13; chebi:16526), CO2, charge 0, SMILES O=C=O
- a 3-oxoacyl-[acyl-carrier protein] (MNXM7099; metacycM:B-KETOACYL-ACP), C18H28N3O10PS*3, charge -1, SMILES [*]CC(=O)CC(=O)SCCNC(=O)CCNC(=O)[C@H](O)C(C)(C)COP(=O)([O-])OC[C@H](N[*])C([*])=O
- ACP (MNXM740696; seedM:cpd11493)
- Acyl-[acyl-carrier protein] (MNXM729096; seedM:cpd11628)
- Malonyl-acyl-carrierprotein- (MNXM731940; seedM:cpd11492)
- Saturated-Fatty-Acyl-ACPs (MNXM739118; seedM:cpd28167), C18H31N3O9PS*3, charge 0, SMILES [*]CCCC(=O)SCCNC(=O)CCNC(=O)[C@H](O)C(C)(C)COP(=O)([O-])OC[C@H]([NH2+][*])C([*])=O

The same reaction in each source database:
- ModelSEED: Malonyl-acyl-carrierprotein- + Acyl-[acyl-carrier protein] + Saturated-Fatty-Acyl-ACPs = CO2 + ACP + 3-Oxoacyl-[acyl-carrier protein]

Names: 3-oxoacyl-[acyl-carrier protein] synthase; 3-OXOACYL-ACP-SYNTH-RXN.d; beta-ketoacyl-[acyl-carrier-protein] synthase I
EC numbers: 2.3.1.41 (beta-ketoacyl-[acyl-carrier-protein] synthase I)
Source identifiers: ModelSEED rxn27546
MetaNetX MNXR178085
